Pathway: phenylpropanoid biosynthesis
Organism: Pinus taeda (Loblolly pine)

Class: Aromatic compound metabolism

Member: Caffeoyl-CoA O-methyltransferase, gene CCOAOMT, UniProt Q9ZTT5, EC 2.1.1.104
  (E)-caffeoyl-CoA + S-adenosyl-L-methionine = (E)-feruloyl-CoA + S-adenosyl-L-homocysteine + H(+) [RHEA:16925]
  Cofactors: a divalent metal cation
  Function: Methylates caffeoyl-CoA to feruloyl-CoA and 5-hydroxyferuloyl-CoA to sinapoyl-CoA. Plays a role in the synthesis of feruloylated polysaccharides. Involved in the reinforcement of the plant cell wall. Also involved in the responding to wounding or pathogen challenge by the increased formation of cell wall-bound ferulic acid polymers.
Member: Probable cinnamyl alcohol dehydrogenase, UniProt P41637, EC 1.1.1.195
  (E)-cinnamaldehyde + NADPH + H(+) => (E)-cinnamyl alcohol + NADP(+) [RHEA:10392]
  (E)-coniferaldehyde + NADPH + H(+) => (E)-coniferol + NADP(+) [RHEA:22444]
  (E)-sinapaldehyde + NADPH + H(+) => (E)-sinapyl alcohol + NADP(+) [RHEA:45704]
  (E)-4-coumaraldehyde + NADPH + H(+) => (E)-4-coumaroyl alcohol + NADP(+) [RHEA:45724]
  (E)-caffeyl aldehyde + NADPH + H(+) => (E)-caffeyl alcohol + NADP(+) [RHEA:45728]
  Cofactors: Zn(2+)
  Function: Involved in lignin biosynthesis. Catalyzes the final step specific for the production of lignin monomers. Catalyzes the NADPH-dependent reduction of coniferaldehyde, 5-hydroxyconiferaldehyde, sinapaldehyde, 4-coumaraldehyde and caffeyl aldehyde to their respective alcohols.
  Evidence for the pathway: by similarity
